Drug: Oxetacaine hydrochloride
KEGG drug D08311
Also called: Emoren (TN)

Properties
  Formula: C28H41N3O3. HCl
  Exact mass: 503.2915
  Mol weight: 504.1044

Efficacy
  Anesthetic (local), Anti-ulcerative

Targets
  SCN1A
  SCN2A
  SCN3A
  SCN4A
  SCN5A
  SCN8A
  SCN9A
  SCN10A
  SCN11A

Pathways of the targets
  Dopaminergic synapse (hsa04728)

Interactions
  DDI search

Class
  Neuropsychiatric agent
  DG02030  Anesthetics
  DG01675  Local anesthetic
  DG01673  Amide type local anesthetic
  Gastrointestinal agent
  DG01975  Agents for peptic ulcer

Classification
  Anatomical Therapeutic Chemical (ATC) classification > C CARDIOVASCULAR SYSTEM > C05 VASOPROTECTIVES > C05A AGENTS FOR TREATMENT OF HEMORRHOIDS AND ANAL FISSURES FOR TOPICAL USE > C05AD Local anesthetics > C05AD06 Oxetacaine
  Drug groups > Neuropsychiatric agent > DG02030  Anesthetics > DG01675  Local anesthetic > DG01673  Amide type local anesthetic > DG00299  Oxetacaine
  Drug groups > Gastrointestinal agent > DG01975  Agents for peptic ulcer > DG00299  Oxetacaine
  Target-based classification of drugs > Ion channels > Voltage-gated ion channels > Sodium channels > SCN1A
  Target-based classification of drugs > Ion channels > Voltage-gated ion channels > Sodium channels > SCN2A
  Target-based classification of drugs > Ion channels > Voltage-gated ion channels > Sodium channels > SCN3A
  Target-based classification of drugs > Ion channels > Voltage-gated ion channels > Sodium channels > SCN4A
  Target-based classification of drugs > Ion channels > Voltage-gated ion channels > Sodium channels > SCN5A
  Target-based classification of drugs > Ion channels > Voltage-gated ion channels > Sodium channels > SCN8A
  Target-based classification of drugs > Ion channels > Voltage-gated ion channels > Sodium channels > SCN9A
  Target-based classification of drugs > Ion channels > Voltage-gated ion channels > Sodium channels > SCN10A
  Target-based classification of drugs > Ion channels > Voltage-gated ion channels > Sodium channels > SCN11A

Comment
  ATC code: C05AD06
  Chemical structure group: DG00299
  Product (DG00299): D01152<JP>

Cross-references
  CAS: 13930-31-9
  PubChem: 96024998
  LigandBox: D08311
  NIKKAJI: J281.135I
